A KEGG ortholog group

Functional classification
* KEGG Orthology (KO) > Brite Hierarchies > Protein families: genetic information processing > Transcription factors
* Transcription factors > Prokaryotic type > Helix-turn-helix > LysR family

Name of this ortholog: LysR family transcriptional regulator, flagellar master operon regulator
KEGG ortholog K23773
Symbol: hdfR

Genes in model organisms
* Escherichia coli K-12 MG1655: hdfR
* Pseudomonas aeruginosa PAO1: PA1853

Cross-references
* COG: COG0583

References
* Ko M and Park C. H-NS-Dependent regulation of flagellar synthesis is mediated by a LysR family protein. J Bacteriol 182:4670-2 (2000) PMID:10913108
